sfrp1a (ZFIN:ZDB-GENE-040310-5)
Organism: Danio rerio
Type: Gene Ontology causal activity model

Annotated activities:
- sfrp1a acts causally upstream of or within eye development [genetic interaction: PMID 16854974]
- sfrp1a acts causally upstream of or within embryonic retina morphogenesis in camera-type eye [genetic interaction: PMID 24457098]
- sfrp1a acts causally upstream of or within positive regulation of Wnt signaling pathway [genetic interaction: PMID 24457098]
- sfrp1a acts causally upstream of or within positive regulation of BMP signaling pathway [genetic interaction: PMID 24457098]
- sfrp1a acts causally upstream of or within closure of optic fissure [genetic interaction: PMID 24457098]